(L-glutamyl)(n)-gamma-L-glutamyl-L-glutamyl-[protein] (cpd43459) in ModelSEED biochemistry

Formed in:
- H2O + (L-glutamyl)(n+1)-gamma-L-glutamyl-L-glutamyl-[protein] <=> L-Glutamate + (L-glutamyl)(n)-gamma-L-glutamyl-L-glutamyl-[protein] (rxn54777)
Consumed in:
- ATP + L-Glutamate + (L-glutamyl)(n)-gamma-L-glutamyl-L-glutamyl-[protein] <=> ADP + Phosphate + H+ + (L-glutamyl)(n+1)-gamma-L-glutamyl-L-glutamyl-[protein] (rxn54808)